Pathway figure: Pathogenesis of ML
Paper: Histomorphological and molecular characteristics of liposarcoma (Review). Ery Kus Dwianingsih, et al. Oncol Lett. 2025 Oct;30(4). PMC12311419, F5
Possible Homo sapiens genes, matched automatically to the figure's text: HGF, RET, GDNF, YAP1, LATS1, MTOR, PTEN, TP53

Caption: The pathogenesis of ML. ML pathogenesis involves the upregulation and activation of RTKs, including MET, RET and VEGFRs, leading to enhanced PI3K pathway activity. Growth factors that bind to RTKs, such as IGF-IR, activate PI3K, transforming PIP2 into PIP3 and triggering AKT signaling and phosphorylating downstream targets. PTEN inhibits PI3K signaling by conversion of PIP3 back to PIP2. Moreover, RTKs activate genes linked to angiogenesis, proliferation and survival by Ras and the PI3K/AKT pathway. ML is associated with AKT activation and PIK3CA and PTEN alterations. The oncogenic circuit includes FUS-DDIT3, the IGF-IR/PI3K/AKT pathway and the Hippo/YAP1 axis. FUS-DDIT3 induces IGF-2 expression, forming an autocrine IGF-II/IGF-IR signaling loop that activates the IGF-IR/PI3K/AKT pathway. Signals from IGF-IR and PI3K inhibit Hippo kinase LATS1, enabling nuclear accumulation of YAP1. FUS-DDIT3 interacts with YAP1/TEAD in the nucleus, regulating oncogenic gene programs involved in apoptosis, adipogenesis, the cell cycle and proliferation. ML, myxoid liposarcoma; RTK, receptor tyrosine kinase; MET, MET proto-oncogene receptor tyrosine kinase; RET, ret proto-oncogene; PIP2, phosphatidylinositol 4,5-bisphosphate; PIP3, phosphatidylinositol (3–5)-trisphosphate; PIK3CA, phosphatidylinositol-4,5-bisphosphate 3-kinase catalytic subunit α; IGF, insulin-like growth factor; IGF-IR, IGF-1 receptor; FUS-DDIT3, fused in liposarcoma-DNA damage-inducible transcript 3; YAP1, Yes-associated protein 1; LATS1, large tumor suppressor kinase 1; TEAD, transcriptional enhanced associate domain; HGF, hepatocyte growth factor; GDNF, glial cell line-derived neurotrophic factor
